An enzyme class
Reactions measured:
- alpha,alpha-Trehalose + Protein N-phosphohistidine <-> Protein histidine + Trehalose 6-phosphate

EC 2.7.1.201, protein-Npi-phosphohistidine---trehalose phosphotransferase (SABIO-RK enzyme)
Other names: trehalose PTS permease
Class: Transferases > Transferring phosphorous-containing groups > Phosphotransferases with an alcohol group as acceptor